Lipopolysaccharide biosynthesis in Actinobacillus succinogenes (strain ATCC 55618 / DSM 22257 / CCUG 43843 / 130Z)

Class: Bacterial outer membrane biogenesis

Member: 2-dehydro-3-deoxyphosphooctonate aldolase, gene kdsA (Asuc_1433), UniProt A6VP95, EC 2.5.1.55
  D-arabinose 5-phosphate + phosphoenolpyruvate + H2O = 3-deoxy-alpha-D-manno-2-octulosonate-8-phosphate + phosphate [RHEA:14053]
  Location: Cytoplasm
  Evidence for the pathway: by sequence model
Member: 3-deoxy-manno-octulosonate cytidylyltransferase, gene kdsB (Asuc_1726), UniProt A6VQ31, EC 2.7.7.38
  3-deoxy-alpha-D-manno-oct-2-ulosonate + CTP = CMP-3-deoxy-beta-D-manno-octulosonate + diphosphate [RHEA:23448]
  Location: Cytoplasm
  Evidence for the pathway: by sequence model
